Organism: Homo sapiens

Regulation collected from pathway and interaction resources:
1. Binding partners, no direction known: NUBP2 [HuRI, IntAct; PMID 32296183]

Intercellular roles and location: intracellular

Target: NUBPL
Identifier: Q8TB37
Protein name: Iron-sulfur cluster transfer protein NUBPL